Organism: Homo sapiens

Regulation collected from pathway and interaction resources:
1. Binding partners, no direction known: AIMP2 [HPRD, InnateDB, IntAct; PMID 16189514, 19060904, 21516116, 25416956]; COPS4 [HPRD, InnateDB; PMID 16189514]; IKBKG [InnateDB, Lit-BM-17; PMID 20098747]; TRIM23 [HPRD, InnateDB, IntAct; PMID 16189514, 25416956]

Intercellular roles and location: intracellular

Target: BRME1
Identifier: Q0VDD7
Protein name: Break repair meiotic recombinase recruitment factor 1